Reaction: mRNA <-> mRNA (SABIO-RK)

Mus musculus: enzyme. Source: Control mechanism of JAK/STAT signal transduction pathway (PMID 12527385).
  mRNA => mRNA; tissue liver; unimolecular rate constant 0.001 s^-1